Organism: Saccharolobus islandicus (strain M.16.27) (Sulfolobus islandicus)

Sub-pathway: S-adenosyl-L-methionine from L-methionine
Step 1 of 1: S-adenosylmethionine synthase, gene mat (M1627_2013), UniProt C3MZQ1, EC 2.5.1.6
  L-methionine + ATP + H2O = S-adenosyl-L-methionine + phosphate + diphosphate [RHEA:21080]
  Cofactors: Mg(2+)
  Evidence for the pathway: by sequence model

Pathway: S-adenosyl-L-methionine biosynthesis (amino-acid biosynthesis) in Saccharolobus islandicus (strain M.16.27) (Sulfolobus islandicus).
